Text mining of the figure suggests these Homo sapiens genes: PACRG, MAP2K5, DAD1, NOD1, KCNN2, KCNQ5, ANKRD1, OPTN, RRAS, RASGRF2, SOX5, CTNND2, SPARC

Caption: Ingenuity Pathway Analysis identified NFKB as the Top Network signaling Hub where the shaded shapes indicate the candidate genes from the present study. Dotted line indicates an indirect cellular interaction and solid lines indicate a physical interaction (.I.e. binding) between genes. Molecules are identified with their HUGO symbol. Different shapes (diamond, circle or rectangles) of the nodes represent functional classification of the genes shown.
Paper: Detecting gene-gene interactions in prostate disease in African American men. R Renee Reams, et al. Infect Agent Cancer. 2011;6(Suppl 2):S1-S1. PMC3194179, Figure 4
Pathway figure: Ingenuity Pathway Analysis identified NFKB as the Top Network signaling Hub where the shaded shapes indicate the candidate genes from the present study
